Smoke-induced microRNAs and their target genes
Effects of aging and environmental tobacco smoke exposure on ocular and plasma circulatory microRNAs in the Rhesus macaque. Zeljka Smit-McBride, et al. Mol Vis. 2018;24:633-646. PMC6161805, Figure 5

Pathway Analysis of the smoke-induced microRNAs and their target genes. A: MicroRNAs and gene network targeting IL-17A: AGO2 (argonaute 2, RISC catalytic component); BCL6 (B-cell CLL/lymphoma 6); BRAF (B-Raf proto-oncogene, serine/threonine kinase); DICER1 (dicer 1, RNase III); IL-17A (interleukin-17A); LMNA (lamin A/C); miR-106b-3p (miRNAs w/seed CGCACUG); miR-1180-3p (miRNAs w/seed UUCCGGC); mir-126; miR-127-3p (miRNAs w/seed CGGAUCC); mir-130; miR-151-3p (and other miRNAs w/seed UAGACUG); miR-151-5p (and other miRNAs w/seed CGAGGAG); mir-17; mir-187; miR-187-3p (miRNAs w/seed CGUGUCU); miR-197-3p (and other miRNAs w/seed UCACCAC); mir-221; miR-221-3p (and other miRNAs w/seed GCUACAU); mir-26; mir-28; mir-339; miR-339-3p (miRNAs w/seed GAGCGCC); miR-339-5p (and other miRNAs w/seed CCCUGUC); mir-361; miR-361-5p (miRNAs w/seed UAUCAGA); miR-409-3p (miRNAs w/seed AAUGUUG); miR-487b-3p (miRNAs w/seed AUCGUAC); miR-494-3p (miRNAs w/seed GAAACAU); miR-93-3p (miRNAs w/seed CUGCUGA); NR0B2 (nuclear receptor subfamily 0 group B member 2); RPS15 (ribosomal protein S15); TRIM71 (tripartite motif containing 71); XBP1 (X-box binding protein 1). B: MicroRNAs and gene network targeting VEGF: ADGRG1 (adhesion G protein-coupled receptor G1); calcifediol; FADS2 (fatty acid desaturase 2); FNDC3A (fibronectin type III domain containing 3A); FSH (follicle-stimulating hormone); Insulin; let-7a-5p (and other miRNAs w/seed GAGGUAG); MAP2K1/2; MEK1/2; MKK1/2; miR-125b-5p (and other miRNAs w/seed CCCUGAG); miR-126a-3p (and other miRNAs w/seed CGUACCG); mir-130; miR-155-5p (miRNAs w/seed UAAUGCU); miR-17-5p (and other miRNAs w/seed AAAGUGC); miR-185-5p (and other miRNAs w/seed GGAGAGA); miR-191-5p (and other miRNAs w/seed AACGGAA); miR-210-3p (miRNAs w/seed UGUGCGU); miR-23a-3p (and other miRNAs w/seed UCACAUU), miR-130a*; miR-26a-5p (and other miRNAs w/seed UCAAGUA); miR-1297; miR-30c-5p (and other miRNAs w/seed GUAAACA); mir-363; mir-423; miR-423-3p (miRNAs w/seed GCUCGGU); miR-432 (and other miRNAs w/seed CUUGGAG); miR-532-5p (and other miRNAs w/seed AUGCCUU), miR-6339; miR-92a-3p (and other miRNAs w/seed AUUGCAC), miR-25, miR-32, miR-363, miR-367; SLC38A1 (solute carrier family 38 member 1); Smad2/3 (TGF beta signaling proteins); SMAD6/7 (TGF beta signaling proteins); SYPL1 (synaptophysin like 1); TP53I11 (tumor protein p53 inducible protein 11); TUSC2 (tumor suppressor candidate 2); Vegf (VEGF mRNA). C: Inflammatory pathway - Recruitment and activation of eosinophils, Th2 lymphocytes, and macrophages: Histamine; IL-13 (interleukin-13); IL-4 (interleukin-4); IL-5 (interleukin-5); IL17A (interleukin-17A, CTLA-8); IL17B (interleukin-17B); Leukotrienes; TNFα (tumor necrosis factor α); VEGFA (vascular endothelial growth factor A).

Possible Homo sapiens genes, matched automatically to the figure's text: SMAD2, SMAD3, NR0B2, LMNA, SLC38A1, SMAD6, TUSC2, MAP2, MAP2K1, DICER1, BRAF, BCL6, IL17A, ADGRG1, MIR432, MIR28, MIR363, IL17B, RPS15, XBP1, AGO2
